SLC46A2 (Homo sapiens): relations recorded in Comparative Toxicogenomics Database
Gene-to-gene relations here were derived automatically, often by joining two papers through a shared chemical. They need not mean that one gene acts on the other.

SLC46A2 has its expression controlled by PPARA [PMID 19710929].
SLC46A2 is affected by 17beta-estradiol [PMID 31614463]; 4,4'-sulfonyldiphenol [PMID 31601247]; Lactic Acid [PMID 30851411]; S-(1,2-dichlorovinyl)-L-cysteine [PMID 35811015]; benzo[a]pyrene [PMID 22316170, 27901495]; calcitriol [PMID 27107558]; diazinon [PMID 22964155]; lipopolysaccharide [PMID 35811015]; medroxyprogesterone acetate [PMID 20843944]; nickel atom [PMID 24768652]; pinostrobin [PMID 37777166]; pirinixic acid [PMID 19710929].